Caption: The pathway of KGM metabolized into SCFAs by gut microbiota in vivo; the representative gut microbiota involved in each metabolic step are marked in the diagram, and the bacterial division and metabolic flow trend of KGM to acetate, propionate, and butyrate were analyzed
Paper: Interaction Between Konjac Glucomannan and Gut Microbiota and Its Impact on Health. Yufen Yu, et al. Biology (Basel). 2025 Aug;14(8). PMC12383575, F3
Pathway figure: Interaction Between Konjac Glucomannan and Gut Microbiota and Its Impact on Health
